Operon: mgrR
Species: Escherichia coli K-12 MG1655
Database: RegulonDB 14.5
Location: 1622817-1622914, reverse strand
Promoter sequences: the transcription start is the capital letter

Genes in order:
1. mgrR (b4698): small regulatory RNA MgrR

Transcription units:
- mgrR, from promoter mgrRp (sigma70), start 0 from mgrR, sequence attaaccgagtttaagctccgtttaacattcattgagaaaactgatgctactgtgtcaacGattcgttatcagtgcaggaa; activated by PhoP-phosphorylated; ends at a mapped terminator. Strong evidence, PMID 19889087.
